Curated chemical-gene interactions, Comparative Toxicogenomics Database
Organism: Rattus norvegicus

Interactions in context:
- the compound inhibits the reaction [[Copper binds to neocuproine] which results in increased activity of CASP3 protein] (PMID 18056745)
- the compound inhibits the reaction [[Disulfiram binds to cupric chloride] which results in increased activity of CASP3 protein] (PMID 11239917)
- the compound inhibits the reaction [[pyrrolidine dithiocarbamic acid co-treated with Copper] results in increased activity of CASP3 protein] (PMID 10941151)
- the compound inhibits the reaction [[Copper binds to neocuproine] which affects the localization of CYCS protein] (PMID 18056745)
- the compound inhibits the reaction [pyrrolidine dithiocarbamic acid results in decreased activity of MAPK1 protein] (PMID 10658192)
- the compound inhibits the reaction [[pyrrolidine dithiocarbamic acid co-treated with Copper] results in increased activity of MAPK3 protein] (PMID 10941151)
- the compound inhibits the reaction [[Copper binds to neocuproine] which results in increased activity of MAPK8 protein] (PMID 18056745)
- the compound inhibits the reaction [[Disulfiram binds to cupric chloride] which results in increased activity of MAPK8 protein] (PMID 11239917)
- the compound inhibits the reaction [[pyrrolidine dithiocarbamic acid co-treated with Copper] results in increased activity of MAPK8 protein] (PMID 10941151)
- the compound inhibits the reaction [pyrrolidine dithiocarbamic acid results in decreased expression of PAX8 mRNA] (PMID 11108245)
- the compound inhibits the reaction [cupric chloride results in increased expression of PRNP protein] (PMID 16148034)
- the compound inhibits the reaction [pyrrolidine dithiocarbamic acid results in decreased expression of TPO mRNA] (PMID 11108245)

Effects on cell and tissue processes:
- the compound inhibits the reaction [[Disulfiram binds to cupric chloride] which results in increased apoptotic process], in Brain, Cerebral Cortex, Astrocytes, Cells, Cultured (PMID 11239917)
- the compound inhibits the reaction [[Disulfiram binds to cupric chloride] which affects regulation of mitochondrial membrane potential], in Brain, Cerebral Cortex, Astrocytes, Cells, Cultured (PMID 11239917)

Compound: bathocuproine sulfonate (MeSH C028559)
